Reaction: delphinidin 3-O-rutinoside-7-O-beta-D-glucoside (MNXM1106809) + 4-hydroxybenzoate (MNXM164) + H(+) (MNXM1) = Tulipanin (MNXM1364290) + 1-O-(4-hydroxybenzoyl)-beta-D-glucose (MNXM146047)
Mass and charge balanced.
Compounds:
- delphinidin 3-O-rutinoside-7-O-beta-D-glucoside (MNXM1106809; chebi:145693), C33H41O21, charge 1, SMILES C[C@@H]1O[C@@H](OC[C@H]2O[C@@H](OC3=CC4=C(C=C(O[C@@H]5O[C@H](CO)[C@@H](O)[C@H](O)[C@H]5O)C=C4O)[O+]=C3C3=CC(O)=C(O)C(O)=C3)[C@H](O)[C@@H](O)[C@@H]2O)[C@H](O)[C@H](O)[C@H]1O
- 4-hydroxybenzoate (MNXM164; chebi:17879), C7H5O3, charge -1, SMILES O=C([O-])C1=CC=C(O)C=C1
- H(+) (MNXM1; mnx:PROTON), H, charge 1, SMILES [H+]
- Tulipanin (MNXM1364290; chebi:80441), C27H31O16, charge 1, SMILES C[C@@H]1O[C@@H](OC[C@H]2O[C@@H](OC3=CC4=C(O)C=C(O)C=C4[O+]=C3C3=CC(O)=C(O)C(O)=C3)[C@H](O)[C@@H](O)[C@@H]2O)[C@H](O)[C@H](O)[C@H]1O
- 1-O-(4-hydroxybenzoyl)-beta-D-glucose (MNXM146047; chebi:145301), C13H16O8, charge 0, SMILES O=C(O[C@@H]1O[C@H](CO)[C@@H](O)[C@H](O)[C@H]1O)C1=CC=C(O)C=C1

The same reaction in each source database:
- MetaCyc: delphinidin 3-O-rutinoside + 1-O-4-hydroxybenzoyl-beta-D-glucose => delphinidin 3-O-rutinoside-7-O-glucoside + 4-hydroxybenzoate

Names: delphinidin 3-rutinoside 7-glucosyltransferase
EC numbers: 2.4.1
Source identifiers: MetaCyc RXN-15351
MetaNetX MNXR191591
